Unc50 (MGI:MGI:1914637)
Organism: Mus musculus
Type: Gene Ontology causal activity model

Other statements:
- Unc50 (located in Golgi apparatus) [direct assay: PMID 16359841]